Pathway figure: Exploring the Role of Staphylococcus aureus in Inflammatory Diseases
Paper: Exploring the Role of Staphylococcus aureus in Inflammatory Diseases. Huanquan Chen, et al. Toxins (Basel). 2022 Jul;14(7):464. PMC9318596, F2
Candidate Homo sapiens genes, from OCR of the figure and alias matching: SEA, LTA, NLRP3, GSDMD, RIPK1, RIPK3, MLKL, TLR3, TLR4, LAMP1
Candidate Mus musculus genes, from OCR of the figure and alias matching: sea, seb, Lta, Nlrp3, Gsdmd, Ripk1, Ripk3, Mlkl, Tlr3, Tlr4, Rab7

Caption: Types of cell death induced by S. aureus. The multiple toxins of S. aureus can induce multiple modes of cell death, including apoptosis, necroptosis, pyroptosis, and cell autophagy, and play a role in diseases as diverse as renal abscesses, septic arthritis, cancer, bacteremia, chronic sinusitis, pneumonia, venous infections, sepsis, psoriasis, and diseases caused by MRSA. Blue arrows represent apoptotic pathways; purple arrows represent the pyroptosis cell death pathway; yellow arrows represent the necroptotic pathway; green arrows represent the autophagic pathway.
